# EIF4A3 mutation
KEGG variant 9775v1, Homo sapiens
Type: Loss of function
Gene: EIF4A3  eukaryotic translation initiation factor 4A3

## Variations
* mutations; OmimVar: 608546

## Networks
* Spliceosome (nt06547)

## Diseases
* Richieri-Costa-Pereira syndrome (H02503)

## References
* Favaro FP et al. A noncoding expansion in EIF4A3 causes Richieri-Costa-Pereira syndrome, a craniofacial disorder associated with limb defects. Am J Hum Genet 94:120-8 (2014) PMID:24360810
